Pathway figure: Multi-Layered Regulations on the Chromatin Architectures: Establishing the Tight and Specific Responses of Fission Yeast fbp1 Gene Transcription
Paper: Multi-Layered Regulations on the Chromatin Architectures: Establishing the Tight and Specific Responses of Fission Yeast fbp1 Gene Transcription. Ryuta Asada, et al. Biomolecules. 2022 Nov;12(11):1642. PMC9687179, F1
Automatic matches of the figure's words to Homo sapiens gene names (unchecked): ATF1, FBP1, GIT2

Caption: Signal pathways and TFs involved in the regulation of fbp1 gene. (A) Schematic representation of glucose sensing and signal pathway. Presence of environmental glucose is sensed by the seven-transmembrane receptor Git3 coupled with trimeric G protein, Gpa2-Git5-Git11. Activated G protein further activates adenylate cyclase, Cyr1, which in turn catalyzes cAMP synthesis. Thus, the presence of environmental glucose is signaled as an inter-cellular cAMP concentration. The resultant cAMP binds to the regulatory subunit of PKA (Cgs1) and cAMP-bound Cgs1 is released from catalytic subunit of PKA (Pka1) to activate Pka1. Phosphorylation of TF Rst2 by Pka1 (Repressive phosphorylation) inhibits hyperphosphorylation of Rst2 by other kinase(s) and following transition of Rst2 to the nucleus. Loss of cAMP production by depleting glucose represses Pka1 activity by forming complex with the inhibitory subunit, Cgs1, resulting loss of repressive phosphorylation of Rst2 which in turn results in hyperphosphorylation of Rst2, and Rst2 is imported to the nucleus for transcription activation. (B) Glucose starvation stress activates MAPK pathway. This results in the phosphorylation of TF Atf1 and induces transcription activation of its target genes. (C) Schematic representation of fbp1 upstream regulatory sequence and the targeting TFs. The upstream activation sites 1 and 2 (UAS1 and UAS2) are binding sites for Atf1 and Rst2, respectively. The two TFs, Atf1 and Rst2, are regulated under MAPK and PKA pathways, respectively. Rst2 also targets the CT-rich sequence near the UAS1. CBF (CCAAT-binding factor) targets the sequence near the UAS2. UAS2 is also a target site of Scr1 in glucose rich sequence. UAS2 is reciprocally occupied by Scr1 and Rst2 for the repression and activation of fbp1 gene depending on the environmental condition. Tup co-repressor locates at fbp1 upstream region across UAS1 to UAS2 in both repressive and depressive conditions to provide glucose specific regulation of fbp1 transcription induction.
